Caption: Homologous recombination deficiency assays in epithelial ovarian cancer. Homologous recombination repair (HRR) is an important pathway for repairing DNA double-strand breaks (DSBs). In HRR, DSBs are detected and bound by BRCA1/2 and other HRR protein complexes to localize RAD51 to the exposed single-strand DNA, which then invades the DNA sequence on a homologous sister chromatid to synthesize the new DNA strand. Homologous recombination deficiency (HRD) occurs when HRR is impaired, especially by BRCA mutation. DSBs are repaired by other error-prone repair pathways, including nonhomologous end joining (NHEJ), which may cause point mutations, small insertions or deletions, and even large-scale chromosomal rearrangements in the repaired DNA strands. In the S phase of the cell cycle, the replication forks stop when encountering DNA damage to allow DNA repair before replication continues. After the damage is repaired, the stalled fork resumes replication. If the damage cannot be repaired, the stalled replication fork undergoes fork collapse, comprising fork degradation to cell apoptosis. In general, HRD assays have three main categories: germline or somatic mutations of genes in the HRR pathway, genomic scars or mutational signatures representing the patterns of genomic instability, and checking the functional status of HRR. Germline and somatic BRCA tests should be performed in all patients with newly diagnosed epithelial ovarian cancer (EOC). The current HRD assays based on SNP-based microarray technologies measure loss of heterozygosity (LOH), telomeric allelic imbalance (TAI), and large-scale state transitions (LSTs). The genomic instability score (GIS) combines the information derived from the LOH, TAI, and LST to represent the degree of genomic instability. Functional assays of HRR status include RAD51 foci assays and DNA fiber assays. The RAD51 subnuclear foci is generally present after DNA damage in normal cells, but HRD cells cannot form RAD51 foci. The DNA fiber assay was developed to evaluate the dynamics of the replication fork. Mutational signatures describe distinct patterns of nucleotide transitions with the surrounding nucleotide context from next-generation sequencing (NGS) data for human tumors. The developing comprehensive genomic scar assays include whole genome sequencing (WGS), whole exome sequencing (WES), and target gene panels consisting of variable sizes of selected cancer-susceptible genes. PARPi maintenance therapy benefits newly diagnosed advanced stage and platinum-sensitive recurrent EOC patients. The current genomic scar-based HRD assays can identify additional wild-type BRCA patients who may benefit from PARPi therapy. However, some issues need to be resolved. For tissue retrieval, multistep sampling to obtain archival and pretreatment tumor tissues over the clinical course has the potential to guide the therapy. For precision medicine, it is ideal to develop a comprehensive model to integrate clinical platinum sensitivity, genomic scar/mutational signatures, and functional tests to provide both past evidence of HRD and the current functional ability of HRR.
Paper: Homologous Recombination Deficiency Assays in Epithelial Ovarian Cancer: Current Status and Future Direction. Ying-Cheng Chiang, et al. Front Oncol. 2021;11:675972. PMC8551835, F1
Pathway figure: Homologous Recombination Deficiency Assays in Epithelial Ovarian Cancer: Current Status and Future Direction
